kukoamine B
Mus musculus, Comparative Toxicogenomics Database, MeSH C557784

Kukoamine B results in increased phosphorylation of protein:
- Akt1 (PMID 32535096)

Kukoamine B binds to protein:
- Asgr1 (PMID 27542278)

Kukoamine B results in increased expression of mRNA:
- Asgr1 (PMID 27542278)

Kukoamine B results in increased expression of protein:
- Asgr1 (PMID 27542278)

Interactions in context:
- [Xiao-Ke-An results in increased abundance of kukoamine B] which results in decreased activity of DPP4 protein (PMID 32535096)
- kukoamine B inhibits the reaction [Lipopolysaccharides results in increased expression of ICAM1 protein] (PMID 25665611, 25667619)
- kukoamine B inhibits the reaction [Lipopolysaccharides results in increased expression of and results in increased secretion of IL1B protein] (PMID 25665611, 25667619)
- kukoamine B inhibits the reaction [Lipopolysaccharides results in increased activity of MPO protein] (PMID 25665611, 25667619)
- kukoamine B inhibits the reaction [Lipopolysaccharides results in increased expression of MYD88 mRNA] (PMID 21108626)
- kukoamine B inhibits the reaction [Lipopolysaccharides results in increased expression of NOS2 mRNA] (PMID 25665611)
- kukoamine B inhibits the reaction [Lipopolysaccharides affects the localization of and results in increased activity of RELA protein] (PMID 25667619)
- kukoamine B inhibits the reaction [Lipopolysaccharides affects the localization of RELA protein] (PMID 21108626)
- kukoamine B inhibits the reaction [Lipopolysaccharides results in increased expression of TLR4 mRNA] (PMID 21108626)
- kukoamine B inhibits the reaction [Lipopolysaccharides results in increased expression of TLR9 mRNA] (PMID 21108626)
- kukoamine B inhibits the reaction [Lipopolysaccharides results in increased expression of and results in increased secretion of TNF protein] (PMID 25665611, 25667619, 27542278)

Effects on cell and tissue processes:
- [Lycii Radicis Cortex results in increased abundance of kukoamine B] which results in increased biomineral tissue development, in Skull, Osteoblasts, Cell Line (PMID 31174394)
- [kukoamine B results in decreased fat cell differentiation] which results in decreased lipid droplet formation, in 3T3-L1 Cells (PMID 32535096)
- [kukoamine B affects glycolipid metabolic process] which results in decreased abundance of Cholesterol, in 3T3-L1 Cells (PMID 32535096)
- [kukoamine B affects glycolipid metabolic process] which results in decreased abundance of Triglycerides, in 3T3-L1 Cells (PMID 32535096)
- kukoamine B inhibits the reaction [Lipopolysaccharides results in increased leukocyte migration involved in inflammatory response], in Intestine, Small, Leukocytes (PMID 25665611)
- [[kukoamine B binds to ASGR1 protein] which results in increased lipopolysaccharide transport] which results in increased uptake of Lipopolysaccharides, in Liver, Hepatocytes (PMID 27542278)
- [kukoamine B results in decreased lipopolysaccharide transport] which results in decreased abundance of Lipopolysaccharides, in Liver, Kupffer Cells (PMID 27542278)
- [kukoamine B results in increased lipopolysaccharide transport] which results in decreased abundance of Lipopolysaccharides, in Serum (PMID 27542278)
- [kukoamine B results in increased lipopolysaccharide transport] which results in increased abundance of Lipopolysaccharides, in Liver, Hepatocytes (PMID 27542278)
- [Lycii Radicis Cortex results in increased abundance of kukoamine B] which results in increased osteoblast differentiation, in Skull, Osteoblasts, Cell Line (PMID 31174394)
- [Lycii Radicis Cortex results in increased abundance of kukoamine B] which results in decreased osteoclast differentiation, in Bone Marrow, Monocytes, Cells, Cultured (PMID 31174394)
- [Lycii Radicis Cortex results in increased abundance of kukoamine B] which results in increased positive regulation of bone mineralization, in Bone and Bones (PMID 31174394)
